Peng2013-melatonin--effects of light and routes of administration (BioModels MODEL2003190006)

Organism: Homo sapiens
Publication: PMID 24120727
Annotated as: NCIT:C2267, NCIT:C64650

Physiologically based pharmacokinetic (PBPK) models were developed using MATLAB Simulink(®) to predict diurnal variations of endogenous melatonin with light as well as pharmacokinetics of exogenous melatonin via different routes of administration. The model was structured using whole body, including pineal and saliva compartments, and parameterized based on the literature values for endogenous melatonin. It was then optimized by including various intensities of light and various dosage and formulation of melatonin. The model predictions generally have a good fit with available experimental data as evaluated by mean squared errors and ratios between model-predicted and observed values considering large variations in melatonin secretion and pharmacokinetics as reported in the literature. It also demonstrates the capability and usefulness in simulating plasma and salivary concentrations of melatonin under different light conditions and the interaction of endogenous melatonin with the pharmacokinetics of exogenous melatonin. Given the mechanistic approach and programming flexibility of MATLAB Simulink(®), the PBPK model could provide predictions of endogenous melatonin rhythms and pharmacokinetic changes in response to environmental (light) and experimental (dosage and route of administration) conditions. Furthermore, the model may be used to optimize the combined treatment using light exposure and exogenous melatonin for maximal phase advances or delays
Model is encoded by Ruby and submitted to BioModels by Ahmad Zyoud.

Compartments: Arterial blood (size 690); Venous blood (size 690); Lung (size 1286); Heart (size 414); Muscles (size 31832); Skin (size 3643); Bone (size 11633); Fat (size 15736); Pancreas (size 189); Spleen (size 242); Thymus (size 29); Kidneys (size 435); Liver (size 2342); GI tract (size 1296); Brain (size 1509); Saliva (size 6); Pineal (size 24)

Species
- C_Arterial [Arterial blood]: initial 1; fixed
- C_Venous [Venous blood]: initial 1; fixed
- C_Lung [Lung]: initial 1; fixed
- C_Heart [Heart]: initial 1; fixed
- C_Muscles [Muscles]: initial 1; fixed
- C_Skin [Skin]: initial 1; fixed
- C_Bone [Bone]: initial 1; fixed
- C_Fat [Fat]: initial 1; fixed
- C_Pancreas [Pancreas]: initial 1; fixed
- C_Spleen [Spleen]: initial 1; fixed
- C_Thymus [Thymus]: initial 1; fixed
- C_Kidneys [Kidneys]: initial 1; fixed
- C_Liver [Liver]: initial 1; fixed
- C_GI [GI tract]: initial 1; fixed
- C_Brain [Brain]: initial 1; fixed
- C_Saliva [Saliva]: initial 1; fixed
- C_Pineal [Pineal]: initial 1; fixed

Rules and equations
- rdt = n * k * time^(n - 1)
- alpha = alpha0 * (I / I0)^p * (I / I + 100)
- B = G * (1 - N) * alpha
- R_td = {0 if time < T_lag1; otherwise {R_s if time <= T_rel; otherwise k_srel * R_s * T_rel * F_dep * exp((-k_srel) * (time - T_rel))}}
- R_ex = C_Liver / P_Liver * f_u * CL_int
- R_gi = {0 if time < T_lag1; otherwise k_gi * X}
- d(C_Arterial)/dt = Q_Arterial * (C_Lung - C_Arterial)
- d(C_Venous)/dt = Q_Lung * C_Lung * R / P_Lung + Q_Heart * C_Heart * R / P_Heart + Q_Muscles * C_Muscles * R / P_Muscles + Q_Skin * C_Skin * R / P_Skin + Q_Bone * C_Bone * R / P_Bone + Q_Fat * C_Fat * R / P_Fat + Q_Pancreas * C_Pancreas * R / P_Pancreas + Q_Spleen * C_Spleen * R / P_Spleen + Q_Thymus * C_Thymus * R / P_Thymus + Q_Kidneys * C_Kidneys * R / P_Kidneys + Q_Liver * C_Liver * R / P_Liver + Q_GI * C_GI * R / P_GI + Q_Brain * C_Brain * R / P_Brain + Q_Saliva * C_Saliva * R / P_Saliva + Q_Pineal * C_Pineal * R / P_Pineal - Q_Venous * C_Venous + R_s
- d(C_Lung)/dt = Q_Lung * (C_Arterial - C_Lung * R / P_Lung)
- d(C_Heart)/dt = Q_Heart * (C_Arterial - C_Heart * R / P_Heart)
- d(C_Muscles)/dt = Q_Muscles * (C_Arterial - C_Muscles * R / P_Muscles)
- d(C_Skin)/dt = Q_Skin * (C_Arterial - C_Skin * R / P_Skin) + R_td
- d(C_Bone)/dt = Q_Bone * (C_Arterial - C_Bone * R / P_Bone)
- d(C_Fat)/dt = Q_Fat * (C_Arterial - C_Fat * R / P_Fat)
- d(C_Pancreas)/dt = Q_Pancreas * (C_Arterial - C_Pancreas * R / P_Pancreas)
- d(C_Spleen)/dt = Q_Spleen * (C_Arterial - C_Spleen * R / P_Spleen)
- d(C_Thymus)/dt = Q_Thymus * (C_Arterial - C_Thymus * R / P_Thymus)
- d(C_Kidneys)/dt = Q_Kidneys * (C_Arterial - C_Kidneys * R / P_Kidneys)
- d(C_Liver)/dt = Q_Liver * (C_Arterial - C_Liver * R / P_Liver) - R_ex
- d(C_GI)/dt = Q_GI * (C_Arterial - C_GI * R / P_GI) + R_gi
- d(C_Brain)/dt = Q_Brain * (C_Arterial - C_Brain * R / P_Brain)
- d(C_Saliva)/dt = Q_Saliva * (C_Arterial - C_Saliva * R / P_Saliva)
- d(C_Pineal)/dt = Q_Pineal * (C_Arterial - C_Pineal * R / P_Pineal) + A_NAT
- d(X)/dt = D_eff * rdt - k_gi * F1 * X
- d(N)/dt = 60 * (alpha * (1 - N) - beta * N)
- d(A_NAT)/dt = A_NAT * (1 - m * B)

Parameters
Q_Arterial = 6038; Q_Venous = 6038; Q_Lung = 6038; Q_Heart = 257; Q_Muscles = 1083; Q_Skin = 313; Q_Bone = 318; Q_Fat = 342; Q_Pancreas = 64; Q_Spleen = 193; Q_Thymus = 80; Q_Kidneys = 1309
Q_Liver = 1220; Q_GI = 963; Q_Brain = 775; Q_Saliva = 1; Q_Pineal = 12; P_Arterial = 1.2; P_Venous = 1.2; P_Lung = 1; P_Heart = 0.37; P_Muscles = 1.5; P_Skin = 1.5; P_Bone = 0
P_Fat = 13; P_Pancreas = 1.5; P_Spleen = 1.5; P_Thymus = 0; P_Kidneys = 1.5; P_Liver = 1.6; P_GI = 1.5; P_Brain = 2; P_Saliva = 0.39; P_Pineal = 1.5; CL_int = 1226.4; C_amp = 476
k_cAMP = 0.37; k_dNAT = 0.011; T_on = 1210; T_off = 245; T_sec = 474; k_gi = 0.029; F1 = 0.1; T_lag1 = 0; k = 0.035; n = 0.48; F2 = 0.1; T_lag2 = 0
T_rel = 480; R_s = 65.4; T_lag3 = 61.8; F_dep = 0.07; k_srel = 0.02; m = 7; alpha0 = 0.05; p = 0.5; G = 37; beta = 0.007; R = 1.2; f_u = 1
X = 0; D_eff = 1; I = 0; I0 = 0; N = 0; A_NAT = 0